YDR210C-C (SGD:S000007409)
Organism: Saccharomyces cerevisiae S288C
Type: Gene Ontology causal activity model

Annotated activities:
- YDR210C-C has RNA binding [PMID 9582191]
- YDR210C-C acts in retrotransposition [PMID 9582191]
Other statements:
- YDR210C-C (located in retrotransposon nucleocapsid) [PMID 9582191]